ModelSEED biochemistry: reactions without an EC number (Primary Database) (part 30 of 108)

21104 reactions.

6-Deoxocathasterone + Acceptor <=> 22alpha-Hydroxy-5alpha-campestan-3-one + Donor-H2
  unnamed reaction, rxn43796; MetaCyc RXN-4228; not balanced as written (CPDFORMERROR)
O2 + 2 H+ + Myxocoxanthin + 2 Reduced-ferredoxins <=> H2O + plectaniaxanthin + 2 Oxidized-ferredoxins
  unnamed reaction, rxn43799; MetaCyc RXN-10645
ADP + Phosphate + 3-Vinylbacteriochlorophyllide a + 2 Oxidized-ferredoxins <=> H2O + ATP + H+ + Chlorophyllide + 2 Reduced-ferredoxins
  unnamed reaction, rxn43800; MetaCyc RXN-8792
CMP-N-acetylneuraminate + beta-D-Galactosyl-1,4-N-acetyl-D-glucosaminyl-glycoprotein <=> CMP + H+ + an N-acetyl-alpha-neuraminyl-(2->6)-beta-D-galactosyl-(1->4)-N-acetyl-beta-D-glucosaminyl-R
  unnamed reaction, rxn43801; MetaCyc RXN-15271
dTDP-alpha-D-desosamine + Protomycinolide IV <=> H+ + dTDP + Mycinamicin VIII
  unnamed reaction, rxn43802; dG'0 -4.8 +/- 0.7 kcal/mol (eQuilibrator); MetaCyc RXN-15054
O2 + Eriodictyol + Reduced flavin <=> H2O + H+ + Dihydrotricetin + Flavin
  eriodictyol 5'-hydroxylase, rxn43803; MetaCyc RXN-7921
3-phosphoadenylylsulfate + Cerebrosides <=> Adenosine 3-5-bisphosphate + H+ + Sulfatide
  unnamed reaction, rxn43804; MetaCyc GALACTOSYLCERAMIDE-SULFOTRANSFERASE-RXN; not balanced as written (MI:C:15/H:29/R:-1)
O2 + EDTA + FMNH2 => H2O + Glyoxalate + FMN + H+ + ethylenediaminetriacetate
  unnamed reaction, rxn43806; MetaCyc RXN-17507; Rhea 49760, 49761, 49762, 49763
S-Alkyl-L-Cysteines <=> Dehydroalanine + Alkyl-Thiols
  unnamed reaction, rxn43807; MetaCyc RXN-15577
Lactosyl-Ceramides + UDP-GalNAc <=> UDP + H+ + GA2
  unnamed reaction, rxn43808; MetaCyc RXN-18271
2 H+ + 1-octadecanoyl-sn-glycerol 3-phosphate + Oleoyl-ACPs <=> ACP + 1-stearoyl-2-oleoyl-sn-glycerol 3-phosphate
  unnamed reaction, rxn43809; MetaCyc RXN-16077; not balanced as written (CI:-2)
GTP + 3-Prime-Phosphate-Terminated-RNAs + 5Prime-OH-Terminated-RNAs <=> PPi + GMP + RNA-Holder
  unnamed reaction, rxn43810; MetaCyc RXN-17905
(2E,5S,6E,8E,10E)-1-aminododeca-2,6,8,10-tetraen-5-ol <=> (3Z,5S,6E,8E,10E)-1-aminododeca-3,6,8,10-tetraen-5-ol
  unnamed reaction, rxn43811; dG'0 0.0 +/- 0.0 kcal/mol (eQuilibrator); MetaCyc RXN-18637
CDP-ribitol + Glc-AATGal-PP-undecaprenol <=> CMP + H+ + (Rib-ol)-P-Glc-AATGal-PP-undecaprenol
  unnamed reaction, rxn43813; MetaCyc RXN-18043
7(8) 7'(8')-tetrahydrojusticidin B => Matairesinol
  unnamed reaction, rxn43814; MetaCyc RXN-19421; not balanced as written (MI:C:1/H:-2)
O2 + 2 H+ + 1-(9Z-octadecenoyl)-2-(9Z,12Z-octadecadienoyl)-sn-glycero-3-phosphocholine + 2 FERROCYTOCHROME-B5 <=> 2 H2O + 1-(9Z-octadecenoyl)-2-(9Z,12Z,15Z-octadecatrienoyl)-sn-glycero-3-phosphocholine + 2 FERRICYTOCHROME-B5
  unnamed reaction, rxn43816; MetaCyc RXN-8326
O2 + 4-Hydroxybenzyl cyanide + Reduced flavin <=> H2O + H+ + (S)-4-Hydroxymandelonitrile + Flavin
  4-hydroxyphenylacetonitrile hydroxylase, rxn43817; MetaCyc 1.14.13.42-RXN
CoA + Malonylgenistin => H+ + Malonyl-CoA + genistin
  unnamed reaction, rxn43818; MetaCyc RXN-3583
NADP + Gentisyl alcohol <=> NADPH + H+ + Gentisate aldehyde
  gentisyl alcohol dehydrogenase, rxn43819; dG'0 6.9 +/- 0.3 kcal/mol (eQuilibrator); MetaCyc RXN-15475
Octanoyl-CoA + ETF-Oxidized <=> (2E)-Octenoyl-CoA + ETF-Reduced
  unnamed reaction, rxn43820; MetaCyc RXN-14229
Xylose + NAD-P-OR-NOP <=> H+ + D-Xylonolactone + NADH-P-OR-NOP
  xylose dehydrogenase, rxn43824; MetaCyc RXN-14641
H2O + Phosphate + (2E)-ethylidene-4-hydroxy-5-methyl-3(2H)-furanone => 1-deoxy-2,3-hexodiulose-6-phosphate
  unnamed reaction, rxn43825; MetaCyc RXN-9566
UDP-glucose + Oxyayanin B <=> UDP + H+ + 3,7,4'-trimethylquercetagetin 3'-O-beta-D-glucoside
  unnamed reaction, rxn43826; dG'0 -18.4 +/- 0.5 kcal/mol (eQuilibrator); MetaCyc RXN-13874
NADP + 5,10-methylene-tetrahydromethanopterin (iminium form) <=> NADPH + H+ + 5,10-Methenyltetrahydromethanopterin
  unnamed reaction, rxn43827; MetaCyc RXN-15736
O2 + 5-Dehydroepisterol + Reduced flavin <=> 2 H2O + H+ + 5,7,22,24(28)-Ergostatetraenol + Flavin
  unnamed reaction, rxn43828; MetaCyc RXN3O-227
7alpha-hydroxy-3-oxochol-4-en-24-oyl-CoA => H2O + 3-oxo-delta4,6-7-deoxy-chenodeoxycholoyl-CoA
  unnamed reaction, rxn43831; MetaCyc RXN-17401; Rhea 65348, 65349, 65350, 65351
UDP-xylose + Mirtillin <=> UDP + 2 H+ + delphinidin 3-O-[2"-O-(xylosyl)] glucoside
  unnamed reaction, rxn43832; MetaCyc RXN-16778
3,5,7,9,11,13,15,17,19-nonaoxoicosanoate => 2 H2O + 3,5-dioxo-6-[4,5,7-trihydroxy-3-(3-oxobutanoyl)naphthalen-2-yl]hexanoate
  unnamed reaction, rxn43833; MetaCyc RXN-15413
2,2-dihydroxyspheroidene => H2O + Spheroidenone
  unnamed reaction, rxn43834; MetaCyc RXN-15625; Rhea 49336, 49337, 49338, 49339
H2O + 1-[18-hydroxyoeoyl]-2-[18-hydroxy-lioleoyl]-sn-glycerol 3-phosphate => Phosphate + 1-[18-hydroxyoeoyl]-2-[18-hydroxy-linoleoyl]-sn-glycerol
  unnamed reaction, rxn43836; dG'0 -3.7 +/- 0.3 kcal/mol (eQuilibrator); MetaCyc RXN-16121
C15812 + Adenylated-ThiS-Proteins + 2 Reduced-ferredoxins <=> AMP + 2 Oxidized-ferredoxins + Sulfur-Carrier-Proteins-ThiI + Thiocarboxyadenylated-ThiS-Proteins
  unnamed reaction, rxn43837; MetaCyc RXN-9788; not balanced as written (MI:C:-1/N:-1/O:-1|CI:1)
H2O + Ononin <=> D-Glucose + H+ + Formononetin
  unnamed reaction, rxn43838; MetaCyc RXN-4764
O2 + 2 H+ + 1-(9Z,12Z-octadecadienoyl)-2-(7Z-hexadecenoyl)-3-O-beta-D-galactosyl-sn-glycerol + 2 Reduced-ferredoxins <=> 2 H2O + 1-(9Z,12Z,15Z-octadecatrienoyl)-2-(7Z-hexadecenoyl)-3-O-beta-D-galactosyl-sn-glycerol + 2 Oxidized-ferredoxins
  unnamed reaction, rxn43839; MetaCyc RXN-8297
2 NADH + 2 O2 + 2 H+ + Canthaxanthin => 2 H2O + 2 NAD + 2,2'-dihydroxycanthaxanthin
  canthaxanthin hydroxylase, rxn43842; MetaCyc RXN-16444
NADP + dihydrotylosin <=> NADPH + H+ + Tylosin
  unnamed reaction, rxn43843; dG'0 6.9 +/- 0.3 kcal/mol (eQuilibrator); MetaCyc RXN-15072
O2 + Arachidonate + Reduced flavin <=> H2O + H+ + 11,12-EET + Flavin
  unnamed reaction, rxn43844; MetaCyc RXN-19057
(2E)-Decenoyl-CoA + N4-hydroxy-1-aminopropane <=> CoA + N3-dec-2-enoyl-N3-hydroxy-1,3-diaminopropane
  unnamed reaction, rxn43846; MetaCyc RXN-19509
Nicotinate ribonucleotide + Benzimidazole <=> H+ + Niacin + N1-(5'-phospho-alpha-D-ribosyl)-benzimidazole
  unnamed reaction, rxn43847; MetaCyc RXN-19298
O2 + Reduced flavin + 3-Hydroxy-Flavanones <=> H2O + Flavin + 3-5-Dihydroxy-Flavanones
  3' hydroxy flavanone 5'-hydroxylase, rxn43848; MetaCyc RXN-8671; not balanced as written (MI:R:-1|CI:-1)
H+ + Acceptor + 4'-hydroxy-rot-2'-enonate <=> 3'-hydroxyrotenone + Donor-H2
  unnamed reaction, rxn43850; MetaCyc RXN-9063; not balanced as written (CPDFORMERROR)
fumiquinazoline C <=> FQD
  unnamed reaction, rxn43852; MetaCyc RXN-15750
1-O-beta-D-Glucopyranosyl anthranilate + des-acyl avenacin A <=> D-Glucose + des-methyl avenacin A-1
  des-acyl avenacin A acylglucoside ltransferase, rxn43854; MetaCyc RXN-15390
H2O + 3alpha-hydroxy-3,5-dihydromonacolin L lactone => H+ + 3alpha-hydroxy-3,5-dihydromonacolin L acid
  unnamed reaction, rxn43855; dG'0 -7.7 +/- 0.8 kcal/mol (eQuilibrator); MetaCyc RXN-15693
NADPH + O2 + H+ + diphenyl ether => NADP + (1S,2S)-3-phenoxycyclohexa-3,5-diene-1,2-diol
  unnamed reaction, rxn43856; MetaCyc RXN-17339
H2O + Dietary-retinyl-esters <=> Retinol + Fatty-Acids
  unnamed reaction, rxn43857; MetaCyc RXN-12579
H2O + 3-Oxopropionyl-CoA => CoA + H+ + 3-Oxopropanoate
  unnamed reaction, rxn43858; MetaCyc RXN-16012; Rhea 45156, 45157, 45158, 45159
2-cis-geranylfarnesol => 18-episcalar-17(25)-en-19-ol
  unnamed reaction, rxn43859; MetaCyc RXN-15760; Rhea 66472, 66473, 66474, 66475
NADPH + H+ + 2 Geranylgeranyl diphosphate => NADP + 2 PPi + lycopaoctaene
  unnamed reaction, rxn43861; MetaCyc RXN-19160; Rhea 58176, 58177, 58178, 58179
Cholate + lithocholoyl-CoA <=> Choloyl-CoA + Lithocholate
  unnamed reaction, rxn43864; dG'0 -0.0 +/- 0.0 kcal/mol (eQuilibrator); MetaCyc RXN-17406
S-Adenosyl-L-methionine + 5-O-methylthujaplicatin <=> S-Adenosyl-homocysteine + H+ + O4,O5--dimethylthujaplicatin
  5-O-methylthujaplicatin O-methyltransferase, rxn43865; MetaCyc RXN-16342
3-[(2R)-3,5-dioxo-4-[(2E.4S,6S,8E,10E,12E)-4,6,12-trimethyltetradeca-2,8,10,12-tetraenoyl]pyrrolidin-2-yl]-2-hydroxy-2-methylpropanoate <=> sch210971
  unnamed reaction, rxn43867; MetaCyc RXN-16961
NAD + 12alpha-hydroxy-3-oxo-5beta-cholan-24-oate <=> NADH + H+ + 12-alpha-hydroxy-3 oxochol-4-enoate
  unnamed reaction, rxn43871; MetaCyc RXN-19428
5Prime-OH-Terminated-RNAs + RNA-with-3-prime-pp-5-prime-G-cap <=> H+ + GMP + RNA-Holder
  unnamed reaction, rxn43873; MetaCyc RXN-17910
NADPH + Berberine <=> NADP + 7,8-dihydroberberine
  unnamed reaction, rxn43877; MetaCyc RXN-15640
Malonyl-acyl-carrierprotein- + a cis,cis-delta3,15-C34:2-[acp] <=> CO2 + ACP + a cis,cis-delta5,17-3-oxo-C36:2-[acp]
  cis,cis-delta5,17-3-oxo-C36:2-[acyl-carrier protein] synthase, rxn43878; MetaCyc RXN1G-202
H2O + NAD + 2-oxoethyl-CoM => NADH + 2 H+ + 2-carboxyethyl-CoM
  unnamed reaction, rxn43879; dG'0 -8.9 +/- 0.4 kcal/mol (eQuilibrator); MetaCyc RXN-17587
Acetyl-CoA + dithioholothin => CoA + dithioholomycin
  unnamed reaction, rxn43881; MetaCyc RXN-16879
O2 + 2 H+ + (11Z)-Tetradecenoyl-CoA + 2 FERROCYTOCHROME-B5 <=> 2 H2O + 2 FERRICYTOCHROME-B5 + (10E,12E)-tetradec-10,12-dienoyl-CoA
  unnamed reaction, rxn43882; MetaCyc RXN-16548
Glycerol-3-phosphate + 16-carboxy-hexadecanoyl-CoA <=> CoA + 1-C16:0-DCA-2-LPA
  unnamed reaction, rxn43883; dG'0 1.0 +/- 0.6 kcal/mol (eQuilibrator); MetaCyc RXN-13805
Sulfur-Carrier-Proteins-ThiI <=> L-Cysteine-Desulfurases
  unnamed reaction, rxn43884; MetaCyc RXN-14382
(3R)-hydroxy- 5-cis, 7-trans-tetradecadienoyl-CoA <=> H2O + 2-trans, 5-cis, 7-trans-tetradecatrienoyl-CoA
  unnamed reaction, rxn43885; dG'0 0.6 +/- 0.4 kcal/mol (eQuilibrator); MetaCyc RXN-14797
H2O + 7(8)-epoxy-17R-hydroxy-docosahexaenoate <=> 7S,16R,17R-trihydroxy-4Z,8E,10Z,12E,14E,19Z-docosahexaenoate
  unnamed reaction, rxn43886; dG'0 3.8 +/- 0.7 kcal/mol (eQuilibrator); MetaCyc RXN66-502
2 Donor-H2 + 3'-phospho-JI-20A <=> H2O + Phosphate + Gentamicin C1a + 2 Acceptor
  unnamed reaction, rxn43887; MetaCyc RXN-13237; not balanced as written (CPDFORMERROR)
CoA + 3-Methyl-2-oxobutanoate + 2 Oxidized-ferredoxins <=> CO2 + H+ + Isobutyryl-CoA + 2 Reduced-ferredoxins
  unnamed reaction, rxn43888; MetaCyc 1.2.7.7-RXN
Acceptor + maritinamine <=> Donor-H2 + (10bR,4aS)-oxomaritinamine
  unnamed reaction, rxn43889; MetaCyc RXN-18129; not balanced as written (CPDFORMERROR)
H+ + Pyrimidodiazepine + 7,8-dihydrolumazine <=> H2O + aurodrosopterin
  unnamed reaction, rxn43892; MetaCyc RXN-15263
13 NADPH + 20 H+ + 7 D-methylmalonyl-CoA + Palmitoyl-ACP <=> 6 H2O + 13 NADP + 7 CoA + 7 CO2 + C37-hydroxyphthioceranyl-PKS2
  unnamed reaction, rxn43893; MetaCyc RXN-17323; not balanced as written (MI:C:3/H:5/N:1/O:1/R:1|CI:2)
O2 + 2 H+ + 3-oxocholest-4-en-26-ol + 2 Reduced-ferredoxins <=> 2 H2O + 3-oxocholest-4-en-26-al + 2 Oxidized-ferredoxins
  unnamed reaction, rxn43896; MetaCyc RXN-12850
H2O + benzyl alcohol 6-O-beta-D-xylopyranosyl-beta-D-glucopyranoside <=> Phenylcarbinol + beta-Primeverose
  benzyl alcohol beta-primeverosidase, rxn43897; dG'0 -1.2 +/- 0.4 kcal/mol (eQuilibrator); MetaCyc RXN-13693
(3R)-hydroxy-20:2delta11,14 <=> H2O + (2E,11Z,14Z)-icosa-2,11,14-trienoyl-CoA
  unnamed reaction, rxn43898; dG'0 0.6 +/- 0.4 kcal/mol (eQuilibrator); MetaCyc RXN-16096; Rhea 39303, 39304, 39305, 39306
NAD + L-Arginine <=> NADH + H+ + 4,5-dehydro-L-arginine
  unnamed reaction, rxn43899; MetaCyc RXN-17535
CPD-15709 <=> beta-D-Fructose 6-phosphate
  unnamed reaction, rxn43900; dG'0 -1.1 +/- 0.2 kcal/mol (eQuilibrator); MetaCyc RXN-14812
2 Cianidanol + Acceptor <=> 2,3-trans-proanthocyanidin + Donor-H2
  unnamed reaction, rxn43901; MetaCyc RXN-1485; not balanced as written (CPDFORMERROR)
Acceptor + a trans-delta20-39-hydroxy-40-methyl-C60:1-[acp] <=> Donor-H2 + a trans-delta20-39-oxo-40-methyl-C60:1-[acp]
  unnamed reaction, rxn43903; MetaCyc RXN-15339; not balanced as written (CPDFORMERROR)
O2 + H+ + NADH-P-OR-NOP + FQF <=> H2O + NAD-P-OR-NOP + fumiquinazoline F-indoline-3'-ol
  unnamed reaction, rxn43904; MetaCyc RXN-16583
2-chloro-2-(2-chloro-4-methyl-5-oxofuran-2-yl)acetate => H+ + 2,3-dichloro-5-methyl-muconate
  unnamed reaction, rxn43905; MetaCyc RXN-10103
dTDP-L-epivancosamine + 4-epi-balhimycin <=> H+ + dTDP + chloroeremomycin
  unnamed reaction, rxn43906; MetaCyc RXN-14839
DMAPP + Geranyldiphosphate + deoxyhumulone <=> 2 PPi + H+ + adhyperforin
  unnamed reaction, rxn43908; MetaCyc RXN-13549
Acetyl-CoA + Protein-N-terminal-L-threonine <=> CoA + H+ + Protein-N-terminal-N-Ac-L-threonine
  unnamed reaction, rxn43909; MetaCyc RXN-17864
3 O2 + 4 3-Hydroxy-4-methylanthranilate => 6 H2O + 2 2-amino-4,6-dimethyl-3-oxo-3H-phenoxazine-1,9-dicarboxylate
  unnamed reaction, rxn43910; MetaCyc RXN-17077
O2 + Simazine + Donor-H2 <=> H2O + Acetaldehyde + Deisopropylatrazine + Acceptor
  simazine hydrolase, rxn43911; MetaCyc RXN-8935; not balanced as written (CPDFORMERROR)
ADP + Phosphate + 2-desacetyl-2-hydroxyethyl bacteriochlorophyllide a, + 2 Oxidized-ferredoxins <=> H2O + ATP + H+ + 3-Hydroxyethylchlorophyllide a + 2 Reduced-ferredoxins
  unnamed reaction, rxn43914; MetaCyc RXN-8786
NADP + Androsterone <=> NADPH + H+ + DHA
  unnamed reaction, rxn43917; MetaCyc RXN-12742
NH3 + Oxaloacetate + CPD-18035 <=> 3 H2O + Fusaric acid + ACP
  unnamed reaction, rxn43918; MetaCyc RXN-16718; not balanced as written (MI:C:1/H:3)
Farnesyldiphosphate + PROT-CYS <=> PPi + Protein-S-farnesyl-L-cysteines
  unnamed reaction, rxn43919; MetaCyc 2.5.1.58-RXN
Acetyl-CoA + AMPA => CoA + (acetamidomethyl)phosphonate
  unnamed reaction, rxn43922; MetaCyc RXN0-7014; Rhea 51428, 51429, 51430, 51431
Salicylaldehyde + UDP-GLUCOSE => UDP + H+ + 2-formylphenyl beta-D-glucopyranoside
  unnamed reaction, rxn43924; dG'0 -19.0 +/- 0.4 kcal/mol (eQuilibrator); MetaCyc RXN-18821
Acetyl-CoA + 3 H+ + 3 Malonyl-CoA + ACP <=> H2O + 4 CoA + 3 CO2
  unnamed reaction, rxn43925; MetaCyc RXN-18828; not balanced as written (MI:C:-19/H:-28/N:-2/O:-10/P:-1/R:-1/S:-1|CI:2)
NADH + O2 + H+ + indol => H2O + NAD + Indoxyl
  unnamed reaction, rxn43926; MetaCyc RXN-14713; Rhea 52836, 52837, 52838, 52839
Protein-Ala-Ser-Gly <=> 2 H2O + 3,5-dihydro-5-methylidene-4H-imidazol-4-one
  unnamed reaction, rxn43928; MetaCyc RXN-16450
H2O + 2-Lysophosphatidylcholines <=> Glycerophosphocholine + Carboxylates
  unnamed reaction, rxn43929; MetaCyc LYSOPHOSPHOLIPASE-RXN
O2 + L-Phenylalanine + Reduced flavin <=> H2O + 2 H+ + Flavin + N-Hydroxy-L-phenylalanine
  phenylalanine N-hydroxylase, rxn43930; MetaCyc RXN-12066
2-Phosphinomethylmalate <=> H2O + 2-(phosphinatomethylidene)butanedioate
  unnamed reaction, rxn43931; MetaCyc RXN-17527; Rhea 49508, 49509, 49510, 49511
H2O + 3beta-hydroxy-15,16-epoxydolabrene <=> 3beta,15,16-trihydroxydolabrene
  unnamed reaction, rxn43932; MetaCyc RXN-19638
O2 + H+ + 1,2-dihydro-beta-NADP => NADP + H2O2
  unnamed reaction, rxn43935; MetaCyc RXN-15116
2 O2 + 4 H+ + Demethylspheroidene + 4 Reduced-ferredoxins <=> 3 H2O + demethylspheroidenone + 4 Oxidized-ferredoxins
  unnamed reaction, rxn43936; MetaCyc RXN-10671
H+ + 3-ethyl-2-oxosuccinate => CO2 + 2-Oxovalerate
  unnamed reaction, rxn43937; dG'0 -3.1 +/- 1.1 kcal/mol (Group contribution); MetaCyc RXN-18211
O2 + p-Coumaroyl quinic acid + Reduced flavin <=> H2O + H+ + Chlorogenate + Flavin
  unnamed reaction, rxn43938; MetaCyc 1.14.13.36-RXN
NADP + epsilon-Rhodomycinone <=> NADPH + H+ + maggiemycin
  unnamed reaction, rxn43939; MetaCyc RXN-14859
H2O + 4-methylthiobutylhydroximoyl-cysteinylglycine <=> Glycine + S-(4-methylthiobutylhydroximoyl)-L-cysteine
  unnamed reaction, rxn43940; dG'0 -2.4 +/- 0.6 kcal/mol (eQuilibrator); MetaCyc RXN-19589
H2O + ginsenoside Rb3 => D-Glucose + ginsenoside C-Mx1
  unnamed reaction, rxn43941; dG'0 -3.2 +/- 0.4 kcal/mol (eQuilibrator); MetaCyc RXN-14613
Nicotinate ribonucleotide + 1H-benzimidazol-5-ol <=> H+ + Niacin + 5-hydroxybenzimidazole ribotide phosphate
  unnamed reaction, rxn43942; MetaCyc RXN-19299
Trinitrotoluene + Donor-H2 <=> H2O + Acceptor + 4-NO-2,6-dinitrotoluene
  2,4,6-trinitrotoluene 4-nitroreductase, rxn43943; MetaCyc RXN-9746; not balanced as written (CPDFORMERROR)
beta-Carotene + 2 Acceptor <=> beta-Isorenieratene + 2 Donor-H2
  unnamed reaction, rxn43945; MetaCyc RXN-19133; not balanced as written (CPDFORMERROR)
D-Talose <=> aldehydo-D-talose
  unnamed reaction, rxn43946; dG'0 2.0 +/- 0.2 kcal/mol (eQuilibrator); MetaCyc RXN-14849
NADP + CPD-19944 <=> NADPH + H+ + CPD-19943
  unnamed reaction, rxn43947; MetaCyc RXN-18654; Rhea 55148, 55149, 55150, 55151
2 H2O2 + Melatonin => 2 H2O + Formyl-N-acetyl-5-methoxykynurenamine
  N1-acetyl-N2-formyl-5-methoxykynuramine synthase, rxn43948; MetaCyc RXN-11071
H+ + 2-(hydroxylamino)benzoylacetate + Octanoylated-PqsC <=> CO2 + L-Cysteine-Desulfurases + 2-(hydroxylamino)benzoyloctanoate
  unnamed reaction, rxn43949; MetaCyc RXN-17713
O2 + Naringenin + Reduced flavin <=> 2 H2O + 2 H+ + Apigenin + Flavin
  unnamed reaction, rxn43950; MetaCyc RXN-7650
Acetyl-CoA + 12,13-epoxy-trichothec-9-en-4beta-ol <=> CoA + 12,13-epoxytrichothec-9-en-4-ol acetate
  trichdermol acetyltransferase, rxn43951; MetaCyc RXN-17070
NADPH + O2 + H+ + 20-hydroxy-13-14 epoxy-prefusarin => H2O + NADP + 20-hydroxy-fusarin
  unnamed reaction, rxn43952; MetaCyc RXN-16742
O2 + Reduced flavin + 2-methylbutyronitrile <=> H2O + H+ + Flavin + 2-Hydroxy-2-methylbutyronitriles
  unnamed reaction, rxn43953; MetaCyc RXN-9642
O2 + 3 H+ + Pheophorbide a + 2 Reduced-ferredoxins <=> H2O + 2 Oxidized-ferredoxins + epoxypheophorbide a
  unnamed reaction, rxn43954; MetaCyc RXN-17252
H2O + S-(4-hydroxy-1-methylpentanyl)-L-cysteine <=> NH3 + Pyruvate + 3-mercapto-3-methyl-1-butanol
  unnamed reaction, rxn43955; dG'0 -0.1 +/- 0.7 kcal/mol (eQuilibrator); MetaCyc RXN-19547
H2O + Linamarin => D-Glucose + Acetone cyanhydrin
  unnamed reaction, rxn43957; MetaCyc RXN-5341
H2O + all-E-geranylfarnesol => 14betaH-scalarane-17alpha-19-diol
  unnamed reaction, rxn43958; MetaCyc RXN-15759; Rhea 66460, 66461, 66462, 66463
O2 + Gibberellin 20 + Donor-H2 <=> 2 H2O + Gibberellin A5 + Acceptor
  gibberellin A20 2,3-desaturase, rxn43959; MetaCyc RXN-14317; not balanced as written (CPDFORMERROR)
GDP-mannose + IPC <=> GDP + H+
  unnamed reaction, rxn43960; MetaCyc RXN3O-663; not balanced as written (MI:C:-53/H:-101/N:-1/O:-18/P:-1/R:-2|CI:1)
ATP + CoA + OMEGA-HYDROXY-FATTY-ACID <=> PPi + AMP + Omega-Hydroxy-Long-Chain-Fatty-Acyl-Coa
  butanoate:CoA ligase (AMP-forming), rxn43961; MetaCyc RXN-12185; not balanced as written (MI:C:-1/H:-3|CI:-1)
S-Adenosyl-L-methionine + 3,7,3'-trimethylmyricetin <=> S-Adenosyl-homocysteine + H+ + 3,7,3',5'-tetramethylmyricetin
  3,7,3'-trimethylmyricetin 5'-O-methyltransferase, rxn43963; MetaCyc RXN-13923
16 Oxidized-ferredoxins + 2,3-di-O-phytanyl-sn-glycerol-1-phospho-3'-sn-glycerol <=> 16 H+ + archaetidylglycerol + 16 Reduced-ferredoxins
  unnamed reaction, rxn43964; MetaCyc RXN-16518
Donor-H2 + 3,8,9,10-tetrahydroxy-urolithin <=> H2O + Acceptor + urolithin M7
  unnamed reaction, rxn43965; MetaCyc RXN-19220; not balanced as written (CPDFORMERROR)
2-Oxopropanal + Protein-L-Arginines <=> Protein-Arginine-Aminocarbinol
  unnamed reaction, rxn43966; MetaCyc RXN-17629
O2 + Donor-H2 + 4-hydroxy-4,4'-diapolycopene <=> H2O + Acceptor + 4,4-dihydroxy-4,4'-diapolycopene
  unnamed reaction, rxn43967; MetaCyc RXN-18987; not balanced as written (CPDFORMERROR)
NADH + 2 H+ + 2,4-didehydro-inositol => NAD + 2-Inosose
  unnamed reaction, rxn43968; dG'0 2.7 +/- 0.7 kcal/mol (eQuilibrator); MetaCyc RXN-14358
S-Adenosyl-L-methionine + 2-(2,4-dihydroxy-6-methylbenzoyl)benzene-1,3,5-triol <=> S-Adenosyl-homocysteine + H+ + griseophenone D
  unnamed reaction, rxn43969; MetaCyc RXN-16534
UDP-glucose + glucosyl 3-quercetin <=> UDP + H+ + quercetin 3,4'-O-diglucoside
  quercetin-4'-O-glucosyltransferase, rxn43970; dG'0 -18.4 +/- 0.5 kcal/mol (eQuilibrator); MetaCyc RXN-13766
H2O + Ecdysteroids-22P <=> Phosphate + H+ + Ecdysteroids
  unnamed reaction, rxn43972; MetaCyc RXN-14734
S-Adenosyl-L-methionine + a cis-delta19-37-hydroxy-38-methyl-C57:1-[acp] <=> S-Adenosyl-homocysteine + H+ + a trans-delta18-37-hydroxy-38-methyl-C58:1-[acp]
  cis-delta19-37-hydroxy-38-methyl-C57:1-[acp] methylase/isomerase, rxn43973; MetaCyc RXN1G-3232
2 Alkyl-Sulfenates <=> H2O + CPD-17425
  unnamed reaction, rxn43977; MetaCyc RXN-16175
H2O + 2-Chloroacrylate <=> 2-chloro-2-hydroxypropanoate
  unnamed reaction, rxn43978; dG'0 -2.2 +/- 0.4 kcal/mol (eQuilibrator); MetaCyc RXN-15141
O2 + Reduced flavin + (+)-7-epi-12-hydroxyjasmonoyl-L-phenylalanine <=> 2 H2O + H+ + Flavin + (+)-7-epi-12-oxojasmonoyl-L-phenylalanine
  unnamed reaction, rxn43979; MetaCyc RXN-18485
2 NADP + (-)-Catechin <=> 2 NADPH + 3 H+ + IdB 1027
  unnamed reaction, rxn43980; MetaCyc RXN-17719
H2O + T3P => Phosphate + Thymidine
  unnamed reaction, rxn43982; dG'0 -5.3 +/- 0.6 kcal/mol (eQuilibrator); MetaCyc RXN-14521; Rhea 37247, 37248, 37249, 37250
CMP-N-acetylneuraminate + GD3 <=> CMP + H+ + NeuAc-alpha2->8NeuAc-alpha2->8NeuAc2->3LacCer
  unnamed reaction, rxn43984; MetaCyc RXN-18285; Rhea 41764, 41765, 41766, 41767
H2O => CTP + 2 Hydrogen oxide
  unnamed reaction, rxn43986; MetaCyc RXN0-7080; not balanced as written (MI:C:-9/H:-12/N:-3/O:-15/P:-3|CI:4)
dTDP-alpha-D-desosamine + Tylactone <=> H+ + dTDP + 20-deoxo-20-dihydro-12,13-deepoxyrosamicin
  unnamed reaction, rxn43987; dG'0 -4.8 +/- 0.7 kcal/mol (eQuilibrator); MetaCyc RXN-16752
GSH + Methylmercury <=> H+ + methylmercury-S-glutatione
  unnamed reaction, rxn43988; MetaCyc RXN-19601
R-OR-S-2-HYDROXYPROPYL-COM <=> CoM + 12-EPOXYPROPANE
  unnamed reaction, rxn43989; MetaCyc RXN-17584
NADPH + O2 + H+ + 5-methyl-N-(4-nitrophenyl)-1-oxo-1lambda4-thiophene-2-carboxamide => H2O + NADP + 5-methyl-N-(4-nitrophenyl)-1,1-dioxo-1lambda6-thiophene-2-carboxamide
  unnamed reaction, rxn43990; MetaCyc RXN-18717
Acceptor + 2-hydroxy-3-(2-methylidenecyclopropyl)butanedioic acid <=> 2-(2-methylidenecyclopropyl)-3-oxobutanedioic acid + Donor-H2
  unnamed reaction, rxn43991; MetaCyc RXN-9173; not balanced as written (CPDFORMERROR)
2 H2O + beta-Carotene + 2 Acceptor <=> 4,4'-dihydro-beta,beta-carotene + 2 Donor-H2
  unnamed reaction, rxn43992; MetaCyc RXN-8192; not balanced as written (CPDFORMERROR)
H+ + Methanol + 10-carboxy-3-deoxycarminomycin => H2O + Rhodomycin D
  unnamed reaction, rxn43993; MetaCyc RXN-14856
O2 + Loganin + Reduced flavin <=> 2 H2O + H+ + Secologanin + Flavin
  unnamed reaction, rxn43997; MetaCyc 1.3.3.9-RXN
H2O + 1-octadecanoyl-sn-glycerol 3-phosphate => Phosphate + 1-monostearin
  unnamed reaction, rxn43998; dG'0 -3.6 +/- 0.3 kcal/mol (eQuilibrator); MetaCyc RXN-19711; Rhea 53596, 53597, 53598, 53599
H2O + 1-Alkenylglycerophosphocholine <=> H+ + Phosphocholine + 1-Alkenyl-glycerol
  unnamed reaction, rxn43999; MetaCyc RXN-17737
NADPH + O2 + 1-(2-ethylpyridin-4-yl)-1-(oxo-?4-sulfanylidene)methanamine => H2O + NADP + (2-ethylpyridin-4-yl)(imino)methanesulfinate
  unnamed reaction, rxn44000; MetaCyc RXN-18712
5-dehydro-L-gluconate <=> D-Tagaturonate
  unnamed reaction, rxn44001; dG'0 -0.6 +/- 0.3 kcal/mol (eQuilibrator); MetaCyc RXN-14360; Rhea 53272, 53273, 53274, 53275
NAD + (R)-3-(indol-3-yl)lactate <=> NADH + H+ + Indolepyruvate
  unnamed reaction, rxn44003; dG'0 -4.0 +/- 0.0 kcal/mol (openTECR); MetaCyc INDOLELACTATE-DEHYDROGENASE-RXN
S-Adenosyl-L-methionine + Matairesinol <=> S-Adenosyl-homocysteine + H+ + (-)-Arctigenin
  matairesinol 4'-methyltransferase, rxn44005; MetaCyc RXN-16364
2 S-Adenosyl-L-methionine + 16S-rRNA-adenine1408 <=> 2 S-Adenosyl-homocysteine + 2 H+ + N6N6-Dimethyladenine-Containing-rRNAs
  unnamed reaction, rxn44007; MetaCyc RXN0-5437
ATP + ACP + 2-hydroxy-3-methyl-valeric acid <=> PPi + AMP + H+ + CPD-17916
  aureobasidin A synthetase, rxn44008; MetaCyc RXN-16636; not balanced as written (CI:1)
Acetyl-CoA + 15-O-deacetylcalonectrin <=> CoA + calonectrin
  unnamed reaction, rxn44009; MetaCyc RXN-17037
Malonyl-acyl-carrierprotein- + a cis,cis-delta11,29-C48:2-[acp] <=> CO2 + ACP + a cis,cis-delta13,31-3-oxo-C50:2-[acp]
  cis,cis-delta13,31-3-oxo-C50:2-[acyl-carrier protein] synthase, rxn44011; MetaCyc RXN1G-1015
O2 + 17alpha-Hydroxyprogesterone + Reduced flavin <=> H2O + Acetate + 2 H+ + Androstenedione + Flavin
  unnamed reaction, rxn44013; MetaCyc 4.1.2.30-RXN
2 ATP + L-Tryptophan + Anthranilate => 2 ADP + 2 Phosphate + H+ + (R)-benzodiazepine dione
  unnamed reaction, rxn44014; MetaCyc RXN-15667
e- + Cytochromes-C552-Ox <=> Cytochromes-C552-Red
  unnamed reaction, rxn44016; MetaCyc RXN-15827; not balanced as written (MI:R:-1|CI:-1)
H+ + RH + 12-hydroxy-9-octadecenoyl-CoA <=> CoA + CPD-17396
  unnamed reaction, rxn44017; MetaCyc RXN-16151; not balanced as written (CI:-1)
NADP + (3R,4R)-3-[(1R)-1-hydroxy-6-methyloctyl]-4-(hydroxymethyl)oxolan-2-one <=> NADPH + H+ + (4R)-4-(hydroxymethyl)-3-(6-methyloctanoyl)oxolan-2-one
  unnamed reaction, rxn44018; dG'0 6.3 +/- 0.3 kcal/mol (eQuilibrator); MetaCyc RXN-18658
2 Biotinylated-MadF-Proteins <=> biotin-L-lysine-in-BCCP-dimers
  unnamed reaction, rxn44019; MetaCyc RXN-7101
H2O + CPD0-1027 <=> D-Glucose
  unnamed reaction, rxn44020; MetaCyc RXN-9024; not balanced as written (MI:C:-54/H:-90/O:-46/R:-2)
ent-11beta-Hydroxycassa-12,15-diene => (3alpha,14alpha)-3-hydroxy-14-methyl-13-vinylpodocarp-12-en-11-one
  unnamed reaction, rxn44022; MetaCyc RXN-15432; not balanced as written (MI:H:-2/O:1)
isotrichodiol <=> H2O + 12,13-epoxytrichothec-9-ene
  unnamed reaction, rxn44023; MetaCyc RXN-17056
O2 + Diclofenac + Reduced flavin <=> H2O + H+ + Flavin + (o-(2,6-dichloro-4-hydroxyanilino)phenyl)acetic acid
  unnamed reaction, rxn44024; MetaCyc RXN66-599
ATP + L-Valine + L-arginyl-4-hydroxy-5-phosphonopentanoate <=> ADP + Phosphate + H+ + L-valyl-L-arginyl-4-hydroxy-5-phosphonopentanoate
  L-arinyl-4-hydroxy-5-phosphonopantanoate-valine ligase, rxn44025; MetaCyc RXN-15553
O2 + Reduced flavin + 30-hydroxy-11-oxo-beta-amyrin <=> 2 H2O + H+ + Flavin + glycyrrhetaldehyde
  unnamed reaction, rxn44026; MetaCyc RXN-13493
2-keto-4-hydroxy-5-phosphopentanoate <=> H2O + 2-keto-5-phospho-3-cis-pentenoate
  2-keto-4-hydroxy-5-phosphonopentanoate dehydratase, rxn44027; dG'0 0.5 +/- 0.4 kcal/mol (eQuilibrator); MetaCyc RXN-15546
Cholate + UDP-D-galactopyranose <=> UDP + beta-D-galactosyl-cholate
  unnamed reaction, rxn44028; dG'0 2.6 +/- 0.6 kcal/mol (eQuilibrator); MetaCyc RXN-18317
D-Arabinose <=> D-ARABINOSE
  unnamed reaction, rxn44029; dG'0 -1.3 +/- 0.5 kcal/mol (eQuilibrator); MetaCyc RXN-14806
H2O + 3-O-b-D-galactopyranosyl-D-arabinose <=> beta D-Galactose + D-ARABINOSE
  unnamed reaction, rxn44030; dG'0 -2.6 +/- 0.4 kcal/mol (eQuilibrator); MetaCyc RXN0-7219
cysteine-AMP + PchF <=> AMP + H+
  unnamed reaction, rxn44032; MetaCyc RXN-11117; not balanced as written (MI:C:-17/H:-32/N:-4/O:-9/P:-1/R:-2/S:-2|CI:-1)
2 H2O + 6-Gly-Glc-Protopanaxatriol-ginsenosides <=> D-Glucose + Monosaccharides + Protopanaxatriol-type-6OH-ginsenosides
  unnamed reaction, rxn44033; MetaCyc RXN-14580; not balanced as written (CPDFORMERROR)
UDP-glucose + D-Glucose <=> UDP + H+ + TRHL
  unnamed reaction, rxn44034; dG'0 -2.0 +/- 0.5 kcal/mol (eQuilibrator); MetaCyc RXN-9613
2 NADPH + CO2 + 2 Acetyl-CoA + H+ + ETF-Oxidized <=> 2 NADP + CoA + Glyoxalate + Propionyl-CoA + ETF-Reduced
  unnamed reaction, rxn44035; MetaCyc RXN-2802
Xyloglucans-Xylose + UDP-D-galactopyranose <=> UDP + Xyloglucans-Galactose-3
  unnamed reaction, rxn44036; MetaCyc RXN-9462; not balanced as written (MI:C:-1/H:-3|CI:-1)
H2O + Dhurrin <=> D-Glucose + (S)-4-Hydroxymandelonitrile
  unnamed reaction, rxn44037; dG'0 -2.7 +/- 0.5 kcal/mol (eQuilibrator); MetaCyc RXN-9588
H2O + O-Medium-Chain-Acyl-L-Carnitines <=> H+ + Carnitine + Medium-chain-fatty-acids
  unnamed reaction, rxn44040; MetaCyc RXN-18548
H+ + tribromopyrrole-2-carboxylate => CO2 + 2,3,4-tribromo-1H-pyrrole
  unnamed reaction, rxn44041; MetaCyc RXN-19074
NADPH + O2 + H+ + 2-Propanol => H2O + NADP + 1,2-Propanediol
  unnamed reaction, rxn44042; MetaCyc RXN-17620
3R-5Z-3-hydroxy-tetradec-5-enoyl-ACPs <=> H2O + 2E-5Z-tetradeca-2-5-dienoyl-ACPs
  unnamed reaction, rxn44044; MetaCyc RXN-16619
2 H2O + ginsenoside Rb1 => 2 D-Glucose + gypenoside LXXV
  unnamed reaction, rxn44046; MetaCyc RXN-14618; Rhea 40735, 40736, 40737, 40738
S-Adenosyl-L-methionine + dTDP-L-epivancosamine <=> S-Adenosyl-homocysteine + H+ + dTDP-beta-L-evernosamine
  unnamed reaction, rxn44047; MetaCyc RXN-15232
NAD + Saturated-Fatty-Acyl-CoA <=> NADH + H+ + TRANS-D2-ENOYL-COA
  unnamed reaction, rxn44049; MetaCyc TRANS-2-ENOYL-COA-REDUCTASE-NAD+-RXN
Feruloyl-CoA + glucosyl 3-quercetin => CoA + quercetin 3-O-(6"-O-feruloyl)-glucoside
  unnamed reaction, rxn44051; dG'0 -1.4 +/- 0.6 kcal/mol (eQuilibrator); MetaCyc RXN-13986
H2O + Man8GlcNAc2-protein-A123B23 <=> beta-D-Mannose + Man7GlcNAc2-protein-A123B2
  unnamed reaction, rxn44052; MetaCyc RXN-18924
O2 + Reduced flavin + N-hydroxytrihomomethionine <=> H2O + H+ + Flavin + N, N-dihydroxytrihomomethionine
  unnamed reaction, rxn44054; MetaCyc RXN-13022
O2 + 2-Oxoglutarate + H+ + Cl- + ambiguine C => H2O + CO2 + Succinate + ambiguine B
  unnamed reaction, rxn44057; MetaCyc RXN-19287
H2O + Protein-Cysteine-Hemithioacetal <=> H+ + D-Lactate + PROT-CYS
  unnamed reaction, rxn44058; MetaCyc RXN-17634
Donor-H2 + andilesin D <=> Acceptor + andilesin A
  unnamed reaction, rxn44059; MetaCyc RXN-16088; not balanced as written (CPDFORMERROR)
Apo-FeS-cluster-proteins + Chap-ATP-Co-chaperone-SP-2Fe2S-Complex <=> Phosphate + 2Fe-2S-proteins + FeS-Cluster-Co-Chaperones + Chap-ADP-apo-SP-Complex
  unnamed reaction, rxn44060; MetaCyc RXN-14390; not balanced as written (CPDFORMERROR)
S-Adenosyl-L-methionine + 4-O-(alpha-L-rhamnopyranosyl)-hydroxybenzoate methyl ester <=> S-Adenosyl-homocysteine + H+ + O-methyl-4-O-(2-O-methyl-alpha-L-rhamnopyranosyl)-hydroxybenzoate
  unnamed reaction, rxn44062; MetaCyc RXN-17288
NADH + H+ + (3E)-2-oxohex-3-enedioate => NAD + 2-Oxoadipate
  unnamed reaction, rxn44063; dG'0 -14.7 +/- 0.6 kcal/mol (eQuilibrator); MetaCyc 2-AMINOMUCONATE-REDUCTASE-RXN
Pyridoxal phosphate + Protein-Histidines <=> 4-Amino-5-phosphomethyl-2-methylpyrimidine + THI5
  unnamed reaction, rxn44064; MetaCyc RXN3O-3797; not balanced as written (CPDFORMERROR)
S-Adenosyl-L-methionine + Syringetin <=> S-Adenosyl-homocysteine + 2 H+ + 7,3',5'-trimethylmyricetin
  unnamed reaction, rxn44065; MetaCyc RXN-13919
O2 + MupK-Product <=> H2O + Deoxy-MupW-Product
  unnamed reaction, rxn44066; MetaCyc RXN-19865
O2 + Typhasterol + Reduced flavin <=> H2O + H+ + Flavin + 7-Oxatyphasterol
  unnamed reaction, rxn44068; MetaCyc RXN-11538
H2O + Luteolin 7-O-glucuronide => H+ + Luteolin + beta-D-Glucuronic acid
  luteolin monoglucuronide beta-glucuronidase, rxn44071; MetaCyc RXN-15291
O2 + 9beta-Pimara-7,15-diene + Reduced flavin <=> H2O + H+ + Flavin + 6beta-hydroxy-9beta-pimara-7,15-diene
  syn-pimaradiene 6-hydroxylase, rxn44072; MetaCyc RXN-15452
ATP + H+ + 4-Hydroxybenzoate <=> PPi + 4-hydroxybenzoyl-adenylate
  unnamed reaction, rxn44073; MetaCyc RXN-17209; Rhea 46692, 46693, 46694, 46695
CoA + VibB <=> Adenosine 3-5-bisphosphate + H+
  unnamed reaction, rxn44074; MetaCyc RXN-10994; not balanced as written (MI:C:-14/H:-26/N:-3/O:-8/P:-1/R:-2/S:-1)
O2 + 2 (+)-sesamolinol => 2 H2O + 2 (+)-sesamolin
  unnamed reaction, rxn44078; MetaCyc RXN-8704
2 S-Adenosyl-L-methionine + a cis,cis-delta19,31-C50:2-[acp] <=> 2 S-Adenosyl-homocysteine + 2 H+ + a C52-alpha-meroacyl-[acp]
  cis,cis-delta19,31-C50:2-[acp] reductase, rxn44079; MetaCyc RXN1G-45
H+ + epoxyfarnesyl-5,7-dihydroxy-4,6-dimethylphthalide => preandiloid A
  unnamed reaction, rxn44081; MetaCyc RXN-16083
RH + CPD-20917 <=> CPD-20918
  unnamed reaction, rxn44082; MetaCyc RXN-19348
2,3-dihydroxybenzoate-VibB + L-Threonyl-Threonyl-Carrier-Proteins <=> ACP + DHB-threonyl-Threonyl-Carrier-Proteins
  unnamed reaction, rxn44083; MetaCyc RXN-19487; not balanced as written (CI:-1)
O2 + (E)-4-Hydroxyphenylacetaldehyde-oxime + Reduced flavin <=> H2O + H+ + Flavin + 1-aci-nitro-2-(4-hydroxyphenyl)ethane
  unnamed reaction, rxn44086; MetaCyc RXN-18756
S-Adenosyl-L-methionine + a cis-delta19-37-methoxy-38-methyl-C57:1-[acp] <=> S-Adenosyl-homocysteine + H+ + a cis-methoxy-C59-meroacyl-[acp]
  cis-cyclopropane-delta19-37-hydroxy-38-methyl-C57:1-[acp] synthase, rxn44087; MetaCyc RXN1G-2544
O2 + Reduced flavin + roquefortine L <=> H2O + H+ + Flavin + glandicoline B
  unnamed reaction, rxn44088; MetaCyc RXN-16143
dTDP-4-oxo-L-rhamnose => H2O + dTDP-3,4-dioxo-2,6-dideoxy-L-glucose
  unnamed reaction, rxn44089; dG'0 -11.0 +/- 0.5 kcal/mol (eQuilibrator); MetaCyc RXN-18005
2 NADP + (2S,5S)-hexane-2,5-diol <=> 2 NADPH + 2 H+ + 2,5-hexanedione
  unnamed reaction, rxn44090; dG'0 12.7 +/- 0.6 kcal/mol (eQuilibrator); MetaCyc RXN-14686
O2 + 2 H+ + 2 FERROCYTOCHROME-B5 + Linoleoyl-groups <=> 2 H2O + Alpha-linolenoyl-groups + 2 FERRICYTOCHROME-B5
  unnamed reaction, rxn44091; MetaCyc RXN-16046
Glycerol-3-phosphate + Behenoyl-CoA <=> CoA + 1-lyso-docosanoyl-PA
  unnamed reaction, rxn44092; dG'0 1.2 +/- 0.6 kcal/mol (eQuilibrator); MetaCyc RXN-13736
ergosta-8,25(27)-dienol <=> ergosta-7,25(27)-dienol
  unnamed reaction, rxn44094; dG'0 1.6 +/- 2.1 kcal/mol (dGPredictor); MetaCyc RXN-13881
CTP + N-Acetyl-7-O-acetylneuraminate => PPi + CMP-7-O-acetyl-N-acetyl-beta-neuraminate
  CMP-7-O-acetyl-N-acetylneuraminic acid synthase, rxn44095; MetaCyc RXN-15655
NAD + Seryl-Seryl-Carrier-Proteins <=> NADH + 2 H+ + 2-aminomalonyl-semialdehyde-PCP
  unnamed reaction, rxn44096; MetaCyc RXN-16907
H+ + Rifamycin W + Acceptor <=> Rifamycin W-hemiacetal + Donor-H2
  unnamed reaction, rxn44097; MetaCyc RXN-9607; not balanced as written (CPDFORMERROR)
H2O + 3GlcGlc-Protopanaxadiol-ginsenosides <=> D-Glucose + 3Glc-Protopanaxadiol-ginsenosides
  unnamed reaction, rxn44100; MetaCyc RXN-11131
CMP-N-acetylneuraminate + 13-Sial-Gal-N-glycans <=> CMP + H+ + 13-and-16-Sial-Gal-N-glycans
  unnamed reaction, rxn44101; MetaCyc RXN-19003